Organism: Bos taurus
Type: enzyme
General function: Involved in protein binding

Associated metabolites:
Potassium

Protein: KCTD6 protein (gene KCTD6, UniProt A6QLT0, BMDBP02636)